Smirnoff-Wheeler AsA biosynthetic pathway
Synthesis of L-ascorbic acid in the phloem. Robert D Hancock, et al. BMC Plant Biol. 2003;3:7-7. PMC317296, F3

The Smirnoff-Wheeler AsA biosynthetic pathway. Plants synthesize AsA from glucose via phosphorylated hexose intermediates. 1. hexokinase (E.C. 2.7.1.1), 2. phosphoglucose isomerase (E.C. 5.3.1.9), 3. phosphomannose isomerase (E.C. 5.3.1.8), 4. phosphomannose mutase (E.C. 5.4.2.8), 5. GDP-mannose pyrophosphorylase (E.C. 2.7.7.22), 6. GDP-mannose-3,5-epimerase (E.C. 5.1.3.18), 7. GDP-L-galactose pyrophosphatase, 8. L-galactose-1-phosphate phosphatase, 9. L-galactose dehydrogenase, 10. L-galactono-1,4-lactone dehydrogenase (E.C. 1.3.2.3). Glc, D-glucose; Fru, D-fructose; Man, D-mannose; L-Gal, L-galactose; L-GalL, L-galactono-1,4-lactone. Where no E.C. numbers are listed they have yet to be assigned.

Candidate Homo sapiens genes, from OCR of the figure and alias matching: COX6A1, COX8C, COX5B, COX4I1, COX17, COX6B1, COX6A2, COX6B2, COX10, WDTC1, COX8A, COX4I2, COX11, COX7B, NT5C2, COX7A2, COX7B2, COX7A1, COX5A, COX15
